Reaction: 4,21-Dehydrogeissoschizine (MNXM1368749) = 15alpha-stemmadenine (MNXM4829)
Not balanced or not checked.
Compounds:
- 4,21-Dehydrogeissoschizine (MNXM1368749; seedM:cpd02308), C21H23N2O3, charge 1, SMILES C/C=C1/C=[N+]2CCC3=C(NC4=CC=CC=C43)[C@@H]2C[C@@H]1C(C=O)C(=O)OC
- 15alpha-stemmadenine (MNXM4829; chebi:142674), C21H27N2O3, charge 1, SMILES C/C=C1/C[NH+]2CCC3=C(NC4=C3C=CC=C4)[C@@](CO)(C(=O)OC)[C@H]1CC2

The same reaction in each source database:
- ModelSEED: 4 H+ + 4,21-Dehydrogeissoschizine = Stemmadenine

Names: R05852

Source identifiers: ModelSEED rxn04083
MetaNetX MNXR109886
